Reaction: PMF (MNXM01) [side 1] + L-histidine (MNXM1107769) [side 1] = PMF (MNXM01) [side 2] + L-histidine (MNXM1107769) [side 2]
Mass and charge balanced. Transport between compartments.
Compounds:
- PMF (MNXM01; mnx:PMF), H, charge 1, SMILES [H+]
- L-histidine (MNXM1107769; chebi:57595), C6H9N3O2, charge 0, SMILES [NH3+][C@@H](CC1=CNC=N1)C(=O)[O-]

The same reaction in each source database:
- BiGG: H+ [cytosol] + L-Histidine [cytosol] = H+ [lysosome] + L-Histidine [lysosome]
- BiGG: H+ [cytosol] + L-Histidine [cytosol] = H+ [mitochondrion] + L-Histidine [mitochondrion]
- BiGG: H+ [cytosol] + L-Histidine [cytosol] = H+ [extracellular] + L-Histidine [extracellular]
- BiGG: H+ [cytosol] + L-Histidine [cytosol] = H+ [periplasm] + L-Histidine [periplasm]
- BiGG: H+ [chloroplast] + L-Histidine [chloroplast] = H+ [cytosol] + L-Histidine [cytosol]
- MetaCyc: L-histidine [outside] + H+ [outside] => L-histidine [inside] + H+ [inside]
- Rhea: L-histidine(out) + H(+)(out) = L-histidine(in) + H(+)(in)
- ModelSEED: H+ [outside] + L-Histidine [outside] = H+ [inside] + L-Histidine [inside]
- ModelSEED: H+ [outside] + Histidine [outside] = H+ [inside] + L-Histidine [inside]
- ModelSEED: H+ [inside] + L-Histidine [inside] = H+ [outside] + L-Histidine [outside]
- ModelSEED: 2 H+ [outside] + 2 L-Histidine [outside] = 2 H+ [inside] + 2 L-Histidine [inside]
- VMH: h [lysosome] + L-histidine [lysosome] => h [cytosol] + L-histidine [cytosol]
- VMH: h [extracellular] + L-histidine [extracellular] => h [cytosol] + L-histidine [cytosol]
- VMH: h [periplasm] + L-histidine [periplasm] => h [cytosol] + L-histidine [cytosol]
- VMH: h [cytosol] + L-histidine [cytosol] => h [mitochondrion] + L-histidine [mitochondrion]

Names: Transport of L-Histidine by hPT3 or hPT4 peptide transporters.; Histidine mitochondrial transport via proton symport; L histidine reversible transport via proton symport; L-histidine reversible transport via proton symport (periplasm); Amino acid transporter (his-L), chloroplast; L-histidine:proton symport; TRANS-RXNBWI-115637.ce.maizeexp.HIS_HIS; Amino acid transporter (his-L); General amino acid permease AGP1; L-histidine reversible transport via proton symport; L-histidine transport in via proton symport; histidine transport via proton symport; HISt2rpp; histidine mitochondrial transport via proton symport; HISt2m; rll_541; R_HISth; Cotransport of L-histidine and H+

Source identifiers: BiGG HIShPTtc, BiGG HISt2m, BiGG HISt2r, BiGG HISt2rpp, BiGG HISth, MetaCyc RXN-14653, Rhea 37047, ModelSEED rxn05299, ModelSEED rxn08719, ModelSEED rxn09744, ModelSEED rxn11327, ModelSEED rxn34384, ModelSEED rxn44825, VMH HIShPTtc, VMH HISt2, VMH HISt2pp, VMH HISt2r, VMH HISt2rpp, VMH r1427
MetaNetX MNXR145214
